Compound: Pyrene-1,8-dione
KEGG compound C18258
Also called: 1,8-Pyrenequinone

Properties:
* Formula: C16H8O2
* Exact mass: 232.0524
* Mol weight: 232.23

Reactions:
* 1,8-Dihydroxypyrene <=> Pyrene-1,8-dione (R09176)

Pathways:
* Polycyclic aromatic hydrocarbon degradation (map00624)
* Microbial metabolism in diverse environments (map01120)

Cross-references:
* CAS: 2304-85-0
* PubChem: 103061440
* ChEBI: 81609
